Albendazole
Mus musculus, Comparative Toxicogenomics Database, MeSH D015766

Albendazole results in increased activity of protein:
- Cyp1a1 (PMID 16714371)
